Curated chemical-gene interactions, Comparative Toxicogenomics Database
Organism: Homo sapiens

The compound results in increased expression of mRNA:
- CYP3A4 (PMID 19249324)

The compound results in increased activity of protein:
- NR1I2 (PMID 19249324)

Interactions in context:
- 27-hydroxycholesterol inhibits the reaction [CES1 protein results in increased metabolism of the compound] (PMID 19761868)
- CES1 protein results in increased hydrolysis of the compound (PMID 16387282)
- CES1 protein results in increased metabolism of the compound (PMID 19249324, 19761868)

Compound: bioresmethrin (MeSH C002842)
